RHEA:81095: 1',3'-bis-[1,2-di-(9Z,12Z-octadecadienoyl)-sn-glycero-3-phospho]-glycerol + NAD(+) = 1',3'-bis-[1,2-di-(9Z,12Z-octadecadienoyl)-sn-glycero-3-phospho]-glycerone + NADH + H(+)

Left side:
- 1',3'-bis-[1,2-di-(9Z,12Z-octadecadienoyl)-sn-glycero-3-phospho]-glycerol [tetralinoleoyl cardiolipin(2−)]: CHEBI:83581; formula C81H140O17P2, charge -2; SMILES CCCCC/C=C\C/C=C\CCCCCCCC(=O)OC[C@H](COP(=O)([O-])OCC(O)COP(=O)([O-])OC[C@@H](COC(=O)CCCCCCC/C=C\C/C=C\CCCCC)OC(=O)CCCCCCC/C=C\C/C=C\CCCCC)OC(=O)CCCCCCC/C=C\C/C=C\CCCCC
- NAD(+) [NAD(1−)]: CHEBI:57540; formula C21H26N7O14P2, charge -1; SMILES NC(=O)c1ccc[n+]([C@@H]2O[C@H](COP(=O)([O-])OP(=O)([O-])OC[C@H]3O[C@@H](n4cnc5c(N)ncnc54)[C@H](O)[C@@H]3O)[C@@H](O)[C@H]2O)c1
Right side:
- 1',3'-bis-[1,2-di-(9Z,12Z-octadecadienoyl)-sn-glycero-3-phospho]-glycerone [tetralinoleoyl cardiolipin ketone(2−)]: CHEBI:231791; formula C81H138O17P2, charge -2; SMILES CCCCC/C=C\C/C=C\CCCCCCCC(=O)OC[C@H](COP(=O)([O-])OCC(=O)COP(=O)([O-])OC[C@@H](COC(=O)CCCCCCC/C=C\C/C=C\CCCCC)OC(=O)CCCCCCC/C=C\C/C=C\CCCCC)OC(=O)CCCCCCC/C=C\C/C=C\CCCCC
- NADH [NADH(2−)]: CHEBI:57945; formula C21H27N7O14P2, charge -2; SMILES NC(=O)C1=CN([C@@H]2O[C@H](COP(=O)([O-])OP(=O)([O-])OC[C@H]3O[C@@H](n4cnc5c(N)ncnc54)[C@H](O)[C@@H]3O)[C@@H](O)[C@H]2O)C=CC1
- H(+) [hydron]: CHEBI:15378; formula H, charge 1; SMILES [H+]
Reaction SMILES (left to right): CCCCC/C=C\C/C=C\CCCCCCCC(=O)OC[C@H](COP(=O)([O-])OCC(O)COP(=O)([O-])OC[C@@H](COC(=O)CCCCCCC/C=C\C/C=C\CCCCC)OC(=O)CCCCCCC/C=C\C/C=C\CCCCC)OC(=O)CCCCCCC/C=C\C/C=C\CCCCC.NC(=O)C1=CC=C[N+]([C@@H]2O[C@H](COP(=O)([O-])OP(=O)([O-])OC[C@H]3O[C@@H](N4C=NC5=C4N=CN=C5N)[C@H](O)[C@@H]3O)[C@@H](O)[C@H]2O)=C1>>CCCCC/C=C\C/C=C\CCCCCCCC(=O)OC[C@H](COP(=O)([O-])OCC(=O)COP(=O)([O-])OC[C@@H](COC(=O)CCCCCCC/C=C\C/C=C\CCCCC)OC(=O)CCCCCCC/C=C\C/C=C\CCCCC)OC(=O)CCCCCCC/C=C\C/C=C\CCCCC.NC(=O)C1=CN([C@@H]2O[C@H](COP(=O)([O-])OP(=O)([O-])OC[C@H]3O[C@@H](N4C=NC5=C4N=CN=C5N)[C@H](O)[C@@H]3O)[C@@H](O)[C@H]2O)C=CC1.[H+]
Status: approved, chemically balanced.
Gene Ontology function: GO:0160241 cardiolipin dehydrogenase (NAD+) activity
Specific form of: a cardiolipin + NAD(+) = a diphosphatidylglycerone + NADH + H(+) (RHEA:81091)

Literature: PMID:26338420
